MNXR136340: alpha-amylase

Reaction: alpha-maltopentaose (MNXM1104039) = Amylose (MNXM727744)
Not balanced or not checked.
Compounds:
- alpha-maltopentaose (MNXM1104039; chebi:61952), C30H52O26, charge 0, SMILES OC[C@H]1O[C@H](O[C@H]2[C@H](O)[C@@H](O)[C@@H](O[C@H]3[C@H](O)[C@@H](O)[C@@H](O[C@H]4[C@H](O)[C@@H](O)[C@@H](O[C@H]5[C@H](O)[C@@H](O)[C@@H](O)O[C@@H]5CO)O[C@@H]4CO)O[C@@H]3CO)O[C@@H]2CO)[C@H](O)[C@@H](O)[C@@H]1O
- Amylose (MNXM727744; seedM:cpd11735), C6H10O5*2, charge 0, SMILES [*]O[C@H]1O[C@H](CO)[C@@H]([*])[C@H](O)[C@H]1O

The same reaction in each source database:
- ModelSEED rxn10348 (alpha-amylase): Amylose = Maltopentaose
